Panobinostat (part 6 of 11)
Homo sapiens, Comparative Toxicogenomics Database, MeSH D000077767

- [NOG protein co-treated with Panobinostat co-treated with dorsomorphin co-treated with 4-(5-benzo(1,3)dioxol-5-yl-4-pyridin-2-yl-1H-imidazol-2-yl)benzamide] results in increased expression of MBOAT1 mRNA (PMID 27188386)
- [NOG protein co-treated with Panobinostat co-treated with dorsomorphin co-treated with 4-(5-benzo(1,3)dioxol-5-yl-4-pyridin-2-yl-1H-imidazol-2-yl)benzamide] results in increased expression of MCC mRNA (PMID 27188386)
- [NOG protein co-treated with Panobinostat co-treated with dorsomorphin co-treated with 4-(5-benzo(1,3)dioxol-5-yl-4-pyridin-2-yl-1H-imidazol-2-yl)benzamide] results in increased expression of MCOLN3 mRNA (PMID 27188386)
- [NOG protein co-treated with Panobinostat co-treated with dorsomorphin co-treated with 4-(5-benzo(1,3)dioxol-5-yl-4-pyridin-2-yl-1H-imidazol-2-yl)benzamide] results in decreased expression of MCUB mRNA (PMID 27188386)
- [NOG protein co-treated with Panobinostat co-treated with dorsomorphin co-treated with 4-(5-benzo(1,3)dioxol-5-yl-4-pyridin-2-yl-1H-imidazol-2-yl)benzamide] results in increased expression of MDFIC mRNA (PMID 27188386)
- [NOG protein co-treated with Panobinostat co-treated with dorsomorphin co-treated with 4-(5-benzo(1,3)dioxol-5-yl-4-pyridin-2-yl-1H-imidazol-2-yl)benzamide] results in decreased expression of ME3 mRNA (PMID 27188386)
- [NOG protein co-treated with Panobinostat co-treated with dorsomorphin co-treated with 4-(5-benzo(1,3)dioxol-5-yl-4-pyridin-2-yl-1H-imidazol-2-yl)benzamide] results in increased expression of MED13L mRNA (PMID 27188386)
- [NOG protein co-treated with Panobinostat co-treated with dorsomorphin co-treated with 4-(5-benzo(1,3)dioxol-5-yl-4-pyridin-2-yl-1H-imidazol-2-yl)benzamide] results in increased expression of MEF2C mRNA (PMID 27188386)
- (+)-JQ1 compound promotes the reaction [Panobinostat affects the expression of MEIS2 mRNA] (PMID 26733615)
- Panobinostat promotes the reaction [(+)-JQ1 compound affects the expression of MEIS2 mRNA] (PMID 26733615)
- [NOG protein co-treated with Panobinostat co-treated with dorsomorphin co-treated with 4-(5-benzo(1,3)dioxol-5-yl-4-pyridin-2-yl-1H-imidazol-2-yl)benzamide] results in increased expression of MEOX1 mRNA (PMID 27188386)
- [NOG protein co-treated with Panobinostat co-treated with dorsomorphin co-treated with 4-(5-benzo(1,3)dioxol-5-yl-4-pyridin-2-yl-1H-imidazol-2-yl)benzamide] results in increased expression of METRNL mRNA (PMID 27188386)
- [NOG protein co-treated with Panobinostat co-treated with dorsomorphin co-treated with 4-(5-benzo(1,3)dioxol-5-yl-4-pyridin-2-yl-1H-imidazol-2-yl)benzamide] results in decreased expression of METTL21A mRNA (PMID 27188386)
- [NOG protein co-treated with Panobinostat co-treated with dorsomorphin co-treated with 4-(5-benzo(1,3)dioxol-5-yl-4-pyridin-2-yl-1H-imidazol-2-yl)benzamide] results in decreased expression of MFAP3L mRNA (PMID 27188386)
- [NOG protein co-treated with Panobinostat co-treated with dorsomorphin co-treated with 4-(5-benzo(1,3)dioxol-5-yl-4-pyridin-2-yl-1H-imidazol-2-yl)benzamide] results in decreased expression of MFNG mRNA (PMID 27188386)
- [Cisplatin co-treated with Panobinostat] affects the expression of MGAT3 mRNA (PMID 21791302)
- [NOG protein co-treated with Panobinostat co-treated with dorsomorphin co-treated with 4-(5-benzo(1,3)dioxol-5-yl-4-pyridin-2-yl-1H-imidazol-2-yl)benzamide] results in increased expression of MIA mRNA (PMID 27188386)
- [NOG protein co-treated with Panobinostat co-treated with dorsomorphin co-treated with 4-(5-benzo(1,3)dioxol-5-yl-4-pyridin-2-yl-1H-imidazol-2-yl)benzamide] results in decreased expression of MIAT mRNA (PMID 27188386)
- [NOG protein co-treated with Panobinostat co-treated with dorsomorphin co-treated with 4-(5-benzo(1,3)dioxol-5-yl-4-pyridin-2-yl-1H-imidazol-2-yl)benzamide] results in increased expression of MICALL1 mRNA (PMID 27188386)
- [NOG protein co-treated with Panobinostat co-treated with dorsomorphin co-treated with 4-(5-benzo(1,3)dioxol-5-yl-4-pyridin-2-yl-1H-imidazol-2-yl)benzamide] results in increased expression of MICB mRNA (PMID 27188386)
- [NOG protein co-treated with Panobinostat co-treated with dorsomorphin co-treated with 4-(5-benzo(1,3)dioxol-5-yl-4-pyridin-2-yl-1H-imidazol-2-yl)benzamide] results in increased expression of MID1IP1 mRNA (PMID 27188386)
- [NOG protein co-treated with Panobinostat co-treated with dorsomorphin co-treated with 4-(5-benzo(1,3)dioxol-5-yl-4-pyridin-2-yl-1H-imidazol-2-yl)benzamide] results in decreased expression of MIR124-2HG mRNA (PMID 27188386)
- [NOG protein co-treated with Panobinostat co-treated with dorsomorphin co-treated with 4-(5-benzo(1,3)dioxol-5-yl-4-pyridin-2-yl-1H-imidazol-2-yl)benzamide] results in increased expression of MIR22HG mRNA (PMID 27188386)
- [NOG protein co-treated with Panobinostat co-treated with dorsomorphin co-treated with 4-(5-benzo(1,3)dioxol-5-yl-4-pyridin-2-yl-1H-imidazol-2-yl)benzamide] results in increased expression of MMP14 mRNA (PMID 27188386)
- [NOG protein co-treated with Panobinostat co-treated with dorsomorphin co-treated with 4-(5-benzo(1,3)dioxol-5-yl-4-pyridin-2-yl-1H-imidazol-2-yl)benzamide] results in increased expression of MNX1 mRNA (PMID 27188386)
- [NOG protein co-treated with Panobinostat co-treated with dorsomorphin co-treated with 4-(5-benzo(1,3)dioxol-5-yl-4-pyridin-2-yl-1H-imidazol-2-yl)benzamide] results in decreased expression of MPPED2 mRNA (PMID 27188386)
- [NOG protein co-treated with Panobinostat co-treated with dorsomorphin co-treated with 4-(5-benzo(1,3)dioxol-5-yl-4-pyridin-2-yl-1H-imidazol-2-yl)benzamide] results in increased expression of MPZ mRNA (PMID 27188386)
- (+)-JQ1 compound promotes the reaction [Panobinostat affects the expression of MSL1 mRNA] (PMID 26733615)
- Panobinostat promotes the reaction [(+)-JQ1 compound affects the expression of MSL1 mRNA] (PMID 26733615)
- [NOG protein co-treated with Panobinostat co-treated with dorsomorphin co-treated with 4-(5-benzo(1,3)dioxol-5-yl-4-pyridin-2-yl-1H-imidazol-2-yl)benzamide] results in increased expression of MSX1 mRNA (PMID 27188386)
- [NOG protein co-treated with Panobinostat co-treated with dorsomorphin co-treated with 4-(5-benzo(1,3)dioxol-5-yl-4-pyridin-2-yl-1H-imidazol-2-yl)benzamide] results in increased expression of MSX2 mRNA (PMID 27188386)
- [NOG protein co-treated with Panobinostat co-treated with dorsomorphin co-treated with 4-(5-benzo(1,3)dioxol-5-yl-4-pyridin-2-yl-1H-imidazol-2-yl)benzamide] results in increased expression of MTARC2 mRNA (PMID 27188386)
- [NOG protein co-treated with Panobinostat co-treated with dorsomorphin co-treated with 4-(5-benzo(1,3)dioxol-5-yl-4-pyridin-2-yl-1H-imidazol-2-yl)benzamide] results in increased expression of MTHFD2L mRNA (PMID 27188386)
- [NOG protein co-treated with Panobinostat co-treated with dorsomorphin co-treated with 4-(5-benzo(1,3)dioxol-5-yl-4-pyridin-2-yl-1H-imidazol-2-yl)benzamide] results in increased expression of MUC15 mRNA (PMID 27188386)
- [NOG protein co-treated with Panobinostat co-treated with dorsomorphin co-treated with 4-(5-benzo(1,3)dioxol-5-yl-4-pyridin-2-yl-1H-imidazol-2-yl)benzamide] results in increased expression of MUC3A mRNA (PMID 27188386)
- [NOG protein co-treated with Panobinostat co-treated with dorsomorphin co-treated with 4-(5-benzo(1,3)dioxol-5-yl-4-pyridin-2-yl-1H-imidazol-2-yl)benzamide] results in increased expression of MUC4 mRNA (PMID 27188386)
- [NOG protein co-treated with Panobinostat co-treated with dorsomorphin co-treated with 4-(5-benzo(1,3)dioxol-5-yl-4-pyridin-2-yl-1H-imidazol-2-yl)benzamide] results in increased expression of MUSTN1 mRNA (PMID 27188386)
- [NOG protein co-treated with Panobinostat co-treated with dorsomorphin co-treated with 4-(5-benzo(1,3)dioxol-5-yl-4-pyridin-2-yl-1H-imidazol-2-yl)benzamide] results in decreased expression of MVB12A mRNA (PMID 27188386)
- [NOG protein co-treated with Panobinostat co-treated with dorsomorphin co-treated with 4-(5-benzo(1,3)dioxol-5-yl-4-pyridin-2-yl-1H-imidazol-2-yl)benzamide] results in decreased expression of MXRA7 mRNA (PMID 27188386)
- (+)-JQ1 compound promotes the reaction [Panobinostat results in decreased expression of MYC protein] (PMID 24435446)
- [Panobinostat co-treated with (+)-JQ1 compound] results in decreased expression of MYC protein (PMID 24435446)
- Panobinostat promotes the reaction [(+)-JQ1 compound results in decreased expression of MYC protein] (PMID 24435446)
- Panobinostat promotes the reaction [SRT2183 results in decreased expression of MYC protein] (PMID 23681230)
- [(+)-JQ1 compound co-treated with Panobinostat] results in decreased expression of MYCN mRNA (PMID 26733615)
- (+)-JQ1 compound promotes the reaction [Panobinostat results in decreased expression of MYCN protein] (PMID 26733615)
- [NOG protein co-treated with Panobinostat co-treated with dorsomorphin co-treated with 4-(5-benzo(1,3)dioxol-5-yl-4-pyridin-2-yl-1H-imidazol-2-yl)benzamide] results in increased expression of MYCN mRNA (PMID 27188386)
- Panobinostat inhibits the reaction [(+)-JQ1 compound results in decreased expression of MYCN protein] (PMID 26733615)
- Panobinostat promotes the reaction [(+)-JQ1 compound results in decreased expression of MYCN protein] (PMID 26733615)
- [NOG protein co-treated with Panobinostat co-treated with dorsomorphin co-treated with 4-(5-benzo(1,3)dioxol-5-yl-4-pyridin-2-yl-1H-imidazol-2-yl)benzamide] results in increased expression of MYCT1 mRNA (PMID 27188386)
- [NOG protein co-treated with Panobinostat co-treated with dorsomorphin co-treated with 4-(5-benzo(1,3)dioxol-5-yl-4-pyridin-2-yl-1H-imidazol-2-yl)benzamide] results in increased expression of MYF5 mRNA (PMID 27188386)
- [NOG protein co-treated with Panobinostat co-treated with dorsomorphin co-treated with 4-(5-benzo(1,3)dioxol-5-yl-4-pyridin-2-yl-1H-imidazol-2-yl)benzamide] results in increased expression of MYLIP mRNA (PMID 27188386)
- [NOG protein co-treated with Panobinostat co-treated with dorsomorphin co-treated with 4-(5-benzo(1,3)dioxol-5-yl-4-pyridin-2-yl-1H-imidazol-2-yl)benzamide] results in decreased expression of MYLK mRNA (PMID 27188386)
- [NOG protein co-treated with Panobinostat co-treated with dorsomorphin co-treated with 4-(5-benzo(1,3)dioxol-5-yl-4-pyridin-2-yl-1H-imidazol-2-yl)benzamide] results in increased expression of MYO1D mRNA (PMID 27188386)
- [NOG protein co-treated with Panobinostat co-treated with dorsomorphin co-treated with 4-(5-benzo(1,3)dioxol-5-yl-4-pyridin-2-yl-1H-imidazol-2-yl)benzamide] results in increased expression of MYO5B mRNA (PMID 27188386)
- [NOG protein co-treated with Panobinostat co-treated with dorsomorphin co-treated with 4-(5-benzo(1,3)dioxol-5-yl-4-pyridin-2-yl-1H-imidazol-2-yl)benzamide] results in increased expression of MYOCD mRNA (PMID 27188386)
- [NOG protein co-treated with Panobinostat co-treated with dorsomorphin co-treated with 4-(5-benzo(1,3)dioxol-5-yl-4-pyridin-2-yl-1H-imidazol-2-yl)benzamide] results in increased expression of MYOF mRNA (PMID 27188386)
- [NOG protein co-treated with Panobinostat co-treated with dorsomorphin co-treated with 4-(5-benzo(1,3)dioxol-5-yl-4-pyridin-2-yl-1H-imidazol-2-yl)benzamide] results in increased expression of NABP1 mRNA (PMID 27188386)
- [NOG protein co-treated with Panobinostat co-treated with dorsomorphin co-treated with 4-(5-benzo(1,3)dioxol-5-yl-4-pyridin-2-yl-1H-imidazol-2-yl)benzamide] results in decreased expression of NALF1 mRNA (PMID 27188386)
- [NOG protein co-treated with Panobinostat co-treated with dorsomorphin co-treated with 4-(5-benzo(1,3)dioxol-5-yl-4-pyridin-2-yl-1H-imidazol-2-yl)benzamide] results in increased expression of NANOG mRNA (PMID 27188386)
- [NOG protein co-treated with Panobinostat co-treated with dorsomorphin co-treated with 4-(5-benzo(1,3)dioxol-5-yl-4-pyridin-2-yl-1H-imidazol-2-yl)benzamide] results in decreased expression of NANOS1 mRNA (PMID 27188386)
- [NOG protein co-treated with Panobinostat co-treated with dorsomorphin co-treated with 4-(5-benzo(1,3)dioxol-5-yl-4-pyridin-2-yl-1H-imidazol-2-yl)benzamide] results in increased expression of NANS mRNA (PMID 27188386)
- [NOG protein co-treated with Panobinostat co-treated with dorsomorphin co-treated with 4-(5-benzo(1,3)dioxol-5-yl-4-pyridin-2-yl-1H-imidazol-2-yl)benzamide] results in decreased expression of NAV1 mRNA (PMID 27188386)
- [NOG protein co-treated with Panobinostat co-treated with dorsomorphin co-treated with 4-(5-benzo(1,3)dioxol-5-yl-4-pyridin-2-yl-1H-imidazol-2-yl)benzamide] results in increased expression of NAV3 mRNA (PMID 27188386)
- [NOG protein co-treated with Panobinostat co-treated with dorsomorphin co-treated with 4-(5-benzo(1,3)dioxol-5-yl-4-pyridin-2-yl-1H-imidazol-2-yl)benzamide] results in decreased expression of NCALD mRNA (PMID 27188386)
- [NOG protein co-treated with Panobinostat co-treated with dorsomorphin co-treated with 4-(5-benzo(1,3)dioxol-5-yl-4-pyridin-2-yl-1H-imidazol-2-yl)benzamide] results in decreased expression of NCOA7 mRNA (PMID 27188386)
- [NOG protein co-treated with Panobinostat co-treated with dorsomorphin co-treated with 4-(5-benzo(1,3)dioxol-5-yl-4-pyridin-2-yl-1H-imidazol-2-yl)benzamide] results in decreased expression of NDP mRNA (PMID 27188386)
- [NOG protein co-treated with Panobinostat co-treated with dorsomorphin co-treated with 4-(5-benzo(1,3)dioxol-5-yl-4-pyridin-2-yl-1H-imidazol-2-yl)benzamide] results in decreased expression of NDUFB1 mRNA (PMID 27188386)
- [NOG protein co-treated with Panobinostat co-treated with dorsomorphin co-treated with 4-(5-benzo(1,3)dioxol-5-yl-4-pyridin-2-yl-1H-imidazol-2-yl)benzamide] results in increased expression of NEAT1 mRNA (PMID 27188386)
- [NOG protein co-treated with Panobinostat co-treated with dorsomorphin co-treated with 4-(5-benzo(1,3)dioxol-5-yl-4-pyridin-2-yl-1H-imidazol-2-yl)benzamide] results in increased expression of NEFL mRNA (PMID 27188386)
- [NOG protein co-treated with Panobinostat co-treated with dorsomorphin co-treated with 4-(5-benzo(1,3)dioxol-5-yl-4-pyridin-2-yl-1H-imidazol-2-yl)benzamide] results in increased expression of NEFM mRNA (PMID 27188386)
- [NOG protein co-treated with Panobinostat co-treated with dorsomorphin co-treated with 4-(5-benzo(1,3)dioxol-5-yl-4-pyridin-2-yl-1H-imidazol-2-yl)benzamide] results in increased expression of NELL1 mRNA (PMID 27188386)
- [NOG protein co-treated with Panobinostat co-treated with dorsomorphin co-treated with 4-(5-benzo(1,3)dioxol-5-yl-4-pyridin-2-yl-1H-imidazol-2-yl)benzamide] results in decreased expression of NELL2 mRNA (PMID 27188386)
- [NOG protein co-treated with Panobinostat co-treated with dorsomorphin co-treated with 4-(5-benzo(1,3)dioxol-5-yl-4-pyridin-2-yl-1H-imidazol-2-yl)benzamide] results in decreased expression of NEXMIF mRNA (PMID 27188386)
- [NOG protein co-treated with Panobinostat co-treated with dorsomorphin co-treated with 4-(5-benzo(1,3)dioxol-5-yl-4-pyridin-2-yl-1H-imidazol-2-yl)benzamide] results in decreased expression of NF1 mRNA (PMID 27188386)
- [NOG protein co-treated with Panobinostat co-treated with dorsomorphin co-treated with 4-(5-benzo(1,3)dioxol-5-yl-4-pyridin-2-yl-1H-imidazol-2-yl)benzamide] results in decreased expression of NFASC mRNA (PMID 27188386)
- [NOG protein co-treated with Panobinostat co-treated with dorsomorphin co-treated with 4-(5-benzo(1,3)dioxol-5-yl-4-pyridin-2-yl-1H-imidazol-2-yl)benzamide] results in decreased expression of NFATC4 mRNA (PMID 27188386)
- [NOG protein co-treated with Panobinostat co-treated with dorsomorphin co-treated with 4-(5-benzo(1,3)dioxol-5-yl-4-pyridin-2-yl-1H-imidazol-2-yl)benzamide] results in increased expression of NFE2L2 mRNA (PMID 27188386)
- [NOG protein co-treated with Panobinostat co-treated with dorsomorphin co-treated with 4-(5-benzo(1,3)dioxol-5-yl-4-pyridin-2-yl-1H-imidazol-2-yl)benzamide] results in increased expression of NFIB mRNA (PMID 27188386)
- (+)-JQ1 compound promotes the reaction [Panobinostat affects the expression of NFIC mRNA] (PMID 26733615)
- Panobinostat promotes the reaction [(+)-JQ1 compound affects the expression of NFIC mRNA] (PMID 26733615)
- [NOG protein co-treated with Panobinostat co-treated with dorsomorphin co-treated with 4-(5-benzo(1,3)dioxol-5-yl-4-pyridin-2-yl-1H-imidazol-2-yl)benzamide] results in increased expression of NGEF mRNA (PMID 27188386)
- [NOG protein co-treated with Panobinostat co-treated with dorsomorphin co-treated with 4-(5-benzo(1,3)dioxol-5-yl-4-pyridin-2-yl-1H-imidazol-2-yl)benzamide] results in increased expression of NGFR mRNA (PMID 27188386)
- (+)-JQ1 compound promotes the reaction [Panobinostat affects the expression of NHSL2 mRNA] (PMID 26733615)
- Panobinostat promotes the reaction [(+)-JQ1 compound affects the expression of NHSL2 mRNA] (PMID 26733615)
- [NOG protein co-treated with Panobinostat co-treated with dorsomorphin co-treated with 4-(5-benzo(1,3)dioxol-5-yl-4-pyridin-2-yl-1H-imidazol-2-yl)benzamide] results in decreased expression of NIFK-AS1 mRNA (PMID 27188386)
- [NOG protein co-treated with Panobinostat co-treated with dorsomorphin co-treated with 4-(5-benzo(1,3)dioxol-5-yl-4-pyridin-2-yl-1H-imidazol-2-yl)benzamide] results in increased expression of NIPAL2 mRNA (PMID 27188386)
- [NOG protein co-treated with Panobinostat co-treated with dorsomorphin co-treated with 4-(5-benzo(1,3)dioxol-5-yl-4-pyridin-2-yl-1H-imidazol-2-yl)benzamide] results in decreased expression of NKAIN3 mRNA (PMID 27188386)
- [NOG protein co-treated with Panobinostat co-treated with dorsomorphin co-treated with 4-(5-benzo(1,3)dioxol-5-yl-4-pyridin-2-yl-1H-imidazol-2-yl)benzamide] results in increased expression of NKD1 mRNA (PMID 27188386)
- [NOG protein co-treated with Panobinostat co-treated with dorsomorphin co-treated with 4-(5-benzo(1,3)dioxol-5-yl-4-pyridin-2-yl-1H-imidazol-2-yl)benzamide] results in decreased expression of NLGN1 mRNA (PMID 27188386)
- [Cisplatin co-treated with Panobinostat] affects the expression of NLRP1 mRNA (PMID 21791302)
- [NOG protein co-treated with Panobinostat co-treated with dorsomorphin co-treated with 4-(5-benzo(1,3)dioxol-5-yl-4-pyridin-2-yl-1H-imidazol-2-yl)benzamide] results in increased expression of NME8 mRNA (PMID 27188386)
- [NOG protein co-treated with Panobinostat co-treated with dorsomorphin co-treated with 4-(5-benzo(1,3)dioxol-5-yl-4-pyridin-2-yl-1H-imidazol-2-yl)benzamide] results in increased expression of NMI mRNA (PMID 27188386)
- [Cisplatin co-treated with Panobinostat] affects the expression of NMNAT2 mRNA (PMID 21791302)
- [NOG protein co-treated with Panobinostat co-treated with dorsomorphin co-treated with 4-(5-benzo(1,3)dioxol-5-yl-4-pyridin-2-yl-1H-imidazol-2-yl)benzamide] results in increased expression of NMNAT2 mRNA (PMID 27188386)
- [NOG protein co-treated with Panobinostat co-treated with dorsomorphin co-treated with 4-(5-benzo(1,3)dioxol-5-yl-4-pyridin-2-yl-1H-imidazol-2-yl)benzamide] results in increased expression of NOCT mRNA (PMID 27188386)
- [NOG protein co-treated with Panobinostat co-treated with dorsomorphin co-treated with 4-(5-benzo(1,3)dioxol-5-yl-4-pyridin-2-yl-1H-imidazol-2-yl)benzamide] results in decreased expression of NOL4 mRNA (PMID 27188386)
- [NOG protein co-treated with Panobinostat co-treated with dorsomorphin co-treated with 4-(5-benzo(1,3)dioxol-5-yl-4-pyridin-2-yl-1H-imidazol-2-yl)benzamide] results in decreased expression of NPY1R mRNA (PMID 27188386)
- [NOG protein co-treated with Panobinostat co-treated with dorsomorphin co-treated with 4-(5-benzo(1,3)dioxol-5-yl-4-pyridin-2-yl-1H-imidazol-2-yl)benzamide] results in decreased expression of NPY2R mRNA (PMID 27188386)
- [NOG protein co-treated with Panobinostat co-treated with dorsomorphin co-treated with 4-(5-benzo(1,3)dioxol-5-yl-4-pyridin-2-yl-1H-imidazol-2-yl)benzamide] results in decreased expression of NR2F2 mRNA (PMID 27188386)
- [NOG protein co-treated with Panobinostat co-treated with dorsomorphin co-treated with 4-(5-benzo(1,3)dioxol-5-yl-4-pyridin-2-yl-1H-imidazol-2-yl)benzamide] results in decreased expression of NRG1 mRNA (PMID 27188386)
- [NOG protein co-treated with Panobinostat co-treated with dorsomorphin co-treated with 4-(5-benzo(1,3)dioxol-5-yl-4-pyridin-2-yl-1H-imidazol-2-yl)benzamide] results in decreased expression of NRIP3 mRNA (PMID 27188386)
- [NOG protein co-treated with Panobinostat co-treated with dorsomorphin co-treated with 4-(5-benzo(1,3)dioxol-5-yl-4-pyridin-2-yl-1H-imidazol-2-yl)benzamide] results in decreased expression of NRXN2 mRNA (PMID 27188386)
- [NOG protein co-treated with Panobinostat co-treated with dorsomorphin co-treated with 4-(5-benzo(1,3)dioxol-5-yl-4-pyridin-2-yl-1H-imidazol-2-yl)benzamide] results in decreased expression of NSD2 mRNA (PMID 27188386)
- [NOG protein co-treated with Panobinostat co-treated with dorsomorphin co-treated with 4-(5-benzo(1,3)dioxol-5-yl-4-pyridin-2-yl-1H-imidazol-2-yl)benzamide] results in decreased expression of NTN4 mRNA (PMID 27188386)
- [NOG protein co-treated with Panobinostat co-treated with dorsomorphin co-treated with 4-(5-benzo(1,3)dioxol-5-yl-4-pyridin-2-yl-1H-imidazol-2-yl)benzamide] results in decreased expression of OLA1 mRNA (PMID 27188386)
- [NOG protein co-treated with Panobinostat co-treated with dorsomorphin co-treated with 4-(5-benzo(1,3)dioxol-5-yl-4-pyridin-2-yl-1H-imidazol-2-yl)benzamide] results in decreased expression of OPRK1 mRNA (PMID 27188386)
- [NOG protein co-treated with Panobinostat co-treated with dorsomorphin co-treated with 4-(5-benzo(1,3)dioxol-5-yl-4-pyridin-2-yl-1H-imidazol-2-yl)benzamide] results in decreased expression of ORM1 mRNA (PMID 27188386)
- [NOG protein co-treated with Panobinostat co-treated with dorsomorphin co-treated with 4-(5-benzo(1,3)dioxol-5-yl-4-pyridin-2-yl-1H-imidazol-2-yl)benzamide] results in decreased expression of OTX2 mRNA (PMID 27188386)
- [NOG protein co-treated with Panobinostat co-treated with dorsomorphin co-treated with 4-(5-benzo(1,3)dioxol-5-yl-4-pyridin-2-yl-1H-imidazol-2-yl)benzamide] results in decreased expression of PAK3 mRNA (PMID 27188386)
- [NOG protein co-treated with Panobinostat co-treated with dorsomorphin co-treated with 4-(5-benzo(1,3)dioxol-5-yl-4-pyridin-2-yl-1H-imidazol-2-yl)benzamide] results in decreased expression of PAMR1 mRNA (PMID 27188386)
- [NOG protein co-treated with Panobinostat co-treated with dorsomorphin co-treated with 4-(5-benzo(1,3)dioxol-5-yl-4-pyridin-2-yl-1H-imidazol-2-yl)benzamide] results in decreased expression of PAX6 mRNA (PMID 27188386)
- [NOG protein co-treated with Panobinostat co-treated with dorsomorphin co-treated with 4-(5-benzo(1,3)dioxol-5-yl-4-pyridin-2-yl-1H-imidazol-2-yl)benzamide] results in decreased expression of PCDHB14 mRNA (PMID 27188386)
- [NOG protein co-treated with Panobinostat co-treated with dorsomorphin co-treated with 4-(5-benzo(1,3)dioxol-5-yl-4-pyridin-2-yl-1H-imidazol-2-yl)benzamide] results in decreased expression of PCM1 mRNA (PMID 27188386)
- [NOG protein co-treated with Panobinostat co-treated with dorsomorphin co-treated with 4-(5-benzo(1,3)dioxol-5-yl-4-pyridin-2-yl-1H-imidazol-2-yl)benzamide] results in decreased expression of PCMTD1 mRNA (PMID 27188386)
- [NOG protein co-treated with Panobinostat co-treated with dorsomorphin co-treated with 4-(5-benzo(1,3)dioxol-5-yl-4-pyridin-2-yl-1H-imidazol-2-yl)benzamide] results in decreased expression of PDE10A mRNA (PMID 27188386)
- [NOG protein co-treated with Panobinostat co-treated with dorsomorphin co-treated with 4-(5-benzo(1,3)dioxol-5-yl-4-pyridin-2-yl-1H-imidazol-2-yl)benzamide] results in decreased expression of PHIP mRNA (PMID 27188386)
- [NOG protein co-treated with Panobinostat co-treated with dorsomorphin co-treated with 4-(5-benzo(1,3)dioxol-5-yl-4-pyridin-2-yl-1H-imidazol-2-yl)benzamide] results in decreased expression of PHTF2 mRNA (PMID 27188386)
- [NOG protein co-treated with Panobinostat co-treated with dorsomorphin co-treated with 4-(5-benzo(1,3)dioxol-5-yl-4-pyridin-2-yl-1H-imidazol-2-yl)benzamide] results in decreased expression of PLEKHM3 mRNA (PMID 27188386)
- [NOG protein co-treated with Panobinostat co-treated with dorsomorphin co-treated with 4-(5-benzo(1,3)dioxol-5-yl-4-pyridin-2-yl-1H-imidazol-2-yl)benzamide] results in decreased expression of PLXNC1 mRNA (PMID 27188386)
- [NOG protein co-treated with Panobinostat co-treated with dorsomorphin co-treated with 4-(5-benzo(1,3)dioxol-5-yl-4-pyridin-2-yl-1H-imidazol-2-yl)benzamide] results in decreased expression of POLI mRNA (PMID 27188386)
- [NOG protein co-treated with Panobinostat co-treated with dorsomorphin co-treated with 4-(5-benzo(1,3)dioxol-5-yl-4-pyridin-2-yl-1H-imidazol-2-yl)benzamide] results in decreased expression of PON1 mRNA (PMID 27188386)
- [NOG protein co-treated with Panobinostat co-treated with dorsomorphin co-treated with 4-(5-benzo(1,3)dioxol-5-yl-4-pyridin-2-yl-1H-imidazol-2-yl)benzamide] results in decreased expression of POPDC3 mRNA (PMID 27188386)
- [NOG protein co-treated with Panobinostat co-treated with dorsomorphin co-treated with 4-(5-benzo(1,3)dioxol-5-yl-4-pyridin-2-yl-1H-imidazol-2-yl)benzamide] results in decreased expression of POU3F1 mRNA (PMID 27188386)
- [NOG protein co-treated with Panobinostat co-treated with dorsomorphin co-treated with 4-(5-benzo(1,3)dioxol-5-yl-4-pyridin-2-yl-1H-imidazol-2-yl)benzamide] results in decreased expression of PPM1A mRNA (PMID 27188386)
- [NOG protein co-treated with Panobinostat co-treated with dorsomorphin co-treated with 4-(5-benzo(1,3)dioxol-5-yl-4-pyridin-2-yl-1H-imidazol-2-yl)benzamide] results in decreased expression of PPOX mRNA (PMID 27188386)
- [NOG protein co-treated with Panobinostat co-treated with dorsomorphin co-treated with 4-(5-benzo(1,3)dioxol-5-yl-4-pyridin-2-yl-1H-imidazol-2-yl)benzamide] results in decreased expression of PPP1R9A mRNA (PMID 27188386)
- [NOG protein co-treated with Panobinostat co-treated with dorsomorphin co-treated with 4-(5-benzo(1,3)dioxol-5-yl-4-pyridin-2-yl-1H-imidazol-2-yl)benzamide] results in decreased expression of PPP2R2B mRNA (PMID 27188386)
- [NOG protein co-treated with Panobinostat co-treated with dorsomorphin co-treated with 4-(5-benzo(1,3)dioxol-5-yl-4-pyridin-2-yl-1H-imidazol-2-yl)benzamide] results in decreased expression of PRDM16 mRNA (PMID 27188386)
- [NOG protein co-treated with Panobinostat co-treated with dorsomorphin co-treated with 4-(5-benzo(1,3)dioxol-5-yl-4-pyridin-2-yl-1H-imidazol-2-yl)benzamide] results in decreased expression of PROK2 mRNA (PMID 27188386)
- [NOG protein co-treated with Panobinostat co-treated with dorsomorphin co-treated with 4-(5-benzo(1,3)dioxol-5-yl-4-pyridin-2-yl-1H-imidazol-2-yl)benzamide] results in decreased expression of PRSS23 mRNA (PMID 27188386)
- [NOG protein co-treated with Panobinostat co-treated with dorsomorphin co-treated with 4-(5-benzo(1,3)dioxol-5-yl-4-pyridin-2-yl-1H-imidazol-2-yl)benzamide] results in decreased expression of PRUNE2 mRNA (PMID 27188386)
- [NOG protein co-treated with Panobinostat co-treated with dorsomorphin co-treated with 4-(5-benzo(1,3)dioxol-5-yl-4-pyridin-2-yl-1H-imidazol-2-yl)benzamide] results in decreased expression of PTGS1 mRNA (PMID 27188386)
- [NOG protein co-treated with Panobinostat co-treated with dorsomorphin co-treated with 4-(5-benzo(1,3)dioxol-5-yl-4-pyridin-2-yl-1H-imidazol-2-yl)benzamide] results in decreased expression of PTPN5 mRNA (PMID 27188386)
- [NOG protein co-treated with Panobinostat co-treated with dorsomorphin co-treated with 4-(5-benzo(1,3)dioxol-5-yl-4-pyridin-2-yl-1H-imidazol-2-yl)benzamide] results in decreased expression of PTPRN2 mRNA (PMID 27188386)
- [NOG protein co-treated with Panobinostat co-treated with dorsomorphin co-treated with 4-(5-benzo(1,3)dioxol-5-yl-4-pyridin-2-yl-1H-imidazol-2-yl)benzamide] results in decreased expression of PTPRO mRNA (PMID 27188386)
- [NOG protein co-treated with Panobinostat co-treated with dorsomorphin co-treated with 4-(5-benzo(1,3)dioxol-5-yl-4-pyridin-2-yl-1H-imidazol-2-yl)benzamide] results in decreased expression of PURG mRNA (PMID 27188386)
- [NOG protein co-treated with Panobinostat co-treated with dorsomorphin co-treated with 4-(5-benzo(1,3)dioxol-5-yl-4-pyridin-2-yl-1H-imidazol-2-yl)benzamide] results in decreased expression of RAB33A mRNA (PMID 27188386)
- [NOG protein co-treated with Panobinostat co-treated with dorsomorphin co-treated with 4-(5-benzo(1,3)dioxol-5-yl-4-pyridin-2-yl-1H-imidazol-2-yl)benzamide] results in decreased expression of RAB3IP mRNA (PMID 27188386)
- [NOG protein co-treated with Panobinostat co-treated with dorsomorphin co-treated with 4-(5-benzo(1,3)dioxol-5-yl-4-pyridin-2-yl-1H-imidazol-2-yl)benzamide] results in decreased expression of RASA2 mRNA (PMID 27188386)
- [NOG protein co-treated with Panobinostat co-treated with dorsomorphin co-treated with 4-(5-benzo(1,3)dioxol-5-yl-4-pyridin-2-yl-1H-imidazol-2-yl)benzamide] results in decreased expression of RASSF10 mRNA (PMID 27188386)
- [NOG protein co-treated with Panobinostat co-treated with dorsomorphin co-treated with 4-(5-benzo(1,3)dioxol-5-yl-4-pyridin-2-yl-1H-imidazol-2-yl)benzamide] results in decreased expression of RAX mRNA (PMID 27188386)
- [NOG protein co-treated with Panobinostat co-treated with dorsomorphin co-treated with 4-(5-benzo(1,3)dioxol-5-yl-4-pyridin-2-yl-1H-imidazol-2-yl)benzamide] results in decreased expression of RBFOX3 mRNA (PMID 27188386)
- [NOG protein co-treated with Panobinostat co-treated with dorsomorphin co-treated with 4-(5-benzo(1,3)dioxol-5-yl-4-pyridin-2-yl-1H-imidazol-2-yl)benzamide] results in decreased expression of RBM24 mRNA (PMID 27188386)
- [NOG protein co-treated with Panobinostat co-treated with dorsomorphin co-treated with 4-(5-benzo(1,3)dioxol-5-yl-4-pyridin-2-yl-1H-imidazol-2-yl)benzamide] results in decreased expression of RDM1 mRNA (PMID 27188386)
- [NOG protein co-treated with Panobinostat co-treated with dorsomorphin co-treated with 4-(5-benzo(1,3)dioxol-5-yl-4-pyridin-2-yl-1H-imidazol-2-yl)benzamide] results in decreased expression of RFX3 mRNA (PMID 27188386)
